Psmd11 (MGI:MGI:1916327)
GO-CAM causal activity model. Organism: Mus musculus.

Annotated activities:
- Psmd11 has protein binding; input Rabl2; occurs in testis [physical interaction: PMID 23055941]
- Psmd11 has protein binding; input Phf24 [physical interaction: PMID 25242222]
Other statements:
- Psmd11 (part of proteasome regulatory particle) [direct assay: PMID 20498273]